A compound

[Properties]
- Formula: C12H21NO10S3
- Exact mass: 435.0328
- Mol weight: 435.50

[Classification]
- Phytochemical compounds > Amino acid related compounds > Glucosinolates > Glucosinolates derived from methionine

The compound described above: Glucoraphenin
KEGG compound C08420
Also called: 4-Methylsufinyl-3-butenyl glucosinolate

[Cross-references]
- CAS: 28463-24-3
- PubChem: 10616
- KNApSAcK: C00001481
- NIKKAJI: J732.190B
